Curated model of A. baumannii ATCC 19606 (BioModels MODEL2406250008): Aminoacyl-tRNA biosynthesis
Organism: Acinetobacter baumannii ATCC 19606 = CIP 70.34 = JCM 6841
22 reactions and 26 genes.

reaction | equation | compartment | EC | gene rule | PMID
R02918: L-Tyrosine:tRNA(Tyr) ligase (AMP-forming) | ATP + L-Tyrosine + tRNA(Tyr) → AMP + Diphosphate + L-Tyrosyl-tRNA(Tyr) | cytoplasm | 6.1.1.1 | PROKKA_01184 | -
R03038: L-Alanine:tRNA(Ala) ligase (AMP-forming) | ATP + L-Alanine + tRNA(Ala) ⇌ AMP + Diphosphate + L-Alanyl-tRNA | cytoplasm | 6.1.1.7 | PROKKA_03428 | -
R03646: L-Arginine:tRNA(Arg) ligase (AMP-forming) | ATP + L-Arginine + tRNA(Arg) ⇌ AMP + Diphosphate + L-Arginyl-tRNA(Arg) | cytoplasm | 6.1.1.19 | PROKKA_00965 | -
R03650: L-Cysteine:tRNA(Cys) ligase (AMP-forming) | ATP + L-Cysteine + tRNA(Cys) → AMP + Diphosphate + L-Cysteinyl-tRNA(Cys) | cytoplasm | 6.1.1.16 | PROKKA_03555 | -
R03654: glycine:tRNA(Gly) ligase (AMP-forming) | ATP + Glycine + tRNA(Gly) → AMP + Diphosphate + Glycyl-tRNA(Gly) | cytoplasm | 6.1.1.14 | PROKKA_01523 and PROKKA_01524 | -
R03655: L-Histidine:tRNA(His) ligase (AMP-forming) | ATP + L-Histidine + tRNA(His) → AMP + Diphosphate + L-Histidyl-tRNA(His) | cytoplasm | 6.1.1.21 | PROKKA_00615 | -
R03656: L-Isoleucine:tRNA(Ile) ligase (AMP-forming) | ATP + L-Isoleucine + tRNA(Ile) → AMP + Diphosphate + L-Isoleucyl-tRNA(Ile) | cytoplasm | 6.1.1.5 | PROKKA_01103 | -
R03657: L-Leucine:tRNA(Leu) ligase (AMP-forming) | ATP + L-Leucine + tRNA(Leu) → AMP + Diphosphate + L-Leucyl-tRNA | cytoplasm | 6.1.1.4 | PROKKA_00598 | -
R03658: L-Lysine:tRNALys ligase (AMP-forming) | ATP + L-Lysine + tRNA(Lys) → AMP + Diphosphate + L-Lysyl-tRNA | cytoplasm | 6.1.1.6 | PROKKA_01964 or PROKKA_00260 | -
R03659: L-Methionine:tRNAMet ligase (AMP-forming) | ATP + L-Methionine + tRNA(Met) → AMP + Diphosphate + L-Methionyl-tRNA | cytoplasm | 6.1.1.10 | PROKKA_00416 | -
R03940: 10-Formyltetrahydrofolate:L-methionyl-tRNA N-formyltransferase | L-Methionyl-tRNA + 10-Formyltetrahydrofolate → Tetrahydrofolate + N-Formylmethionyl-tRNA | cytoplasm | 2.1.2.9 | PROKKA_01353 | -
R03660: L-Phenylalanine:tRNA(Ala) ligase (AMP-forming) | ATP + L-Phenylalanine + tRNA(Phe) → AMP + Diphosphate + L-Phenylalanyl-tRNA(Phe) | cytoplasm | 6.1.1.20 | PROKKA_00540 and PROKKA_00541 | -
R03661: L-proline:tRNA(Pro) ligase (AMP-forming) | ATP + L-Proline + tRNA(Pro) → AMP + Diphosphate + L-Prolyl-tRNA(Pro) | cytoplasm | 6.1.1.15 | PROKKA_01674 | -
R03662: L-Serine:tRNA(Ser) ligase (AMP-forming) | ATP + L-Serine + tRNA(Ser) → AMP + Diphosphate + L-Seryl-tRNA(Ser) | cytoplasm | 6.1.1.11 | PROKKA_01865 | -
R03663: L-Threonine:tRNA(Thr) ligase (AMP-forming) | ATP + L-Threonine + tRNA(Thr) → AMP + Diphosphate + L-Threonyl-tRNA(Thr) | cytoplasm | 6.1.1.3 | PROKKA_00551 | -
R03664: L-Tryptophan -tRNA(Trp) ligase (AMP-forming) | ATP + L-Tryptophan + tRNA(Trp) → AMP + Diphosphate + L-Tryptophanyl-tRNA(Trp) | cytoplasm | 6.1.1.2 | PROKKA_01890 | -
R03665: L-Valine:tRNAVal ligase (AMP-forming) | ATP + L-Valine + tRNA(Val) → AMP + Diphosphate + L-Valyl-tRNA(Val) | cytoplasm | 6.1.1.9 | PROKKA_01849 | -
R05577: L-Aspartate:tRNA(Asp) ligase (AMP-forming) | ATP + L-Aspartate + tRNA(Asp) → AMP + Diphosphate + L-Aspartyl-tRNA(Asp) | cytoplasm | 6.1.1.12, 6.1.1.23 | PROKKA_01749 | -
R03652: L-Glutamine:tRNA(Gln) ligase (AMP-forming) | ATP + L-Glutamine + tRNA(Gln) → AMP + Diphosphate + Glutaminyl-tRNA | cytoplasm | 6.1.1.18 | PROKKA_02536 | -
R03905: Glu-tRNA(Gln):L-glutamine amido-ligase(ADP-forming) | Glutaminyl-tRNA + L-Glutamate + Orthophosphate + ADP ⇌ L-Glutamyl-tRNA(Gln) + L-Glutamine + ATP | cytoplasm | 6.3.5.7 | PROKKA_01809 and PROKKA_01808 and PROKKA_01810 | -
R04212: Asp-tRNA(Asn):L-glutamine amido-ligase (ADP-forming) | L-Aspartyl-tRNA(Asn) + L-Glutamine + ATP + H2O ⇌ L-Asparaginyl-tRNA(Asn) + L-Glutamate + Orthophosphate + ADP | cytoplasm | 6.3.5.6 | PROKKA_01809 and PROKKA_01808 and PROKKA_01810 | -
R05578: L-glutamate:tRNA(Glu) ligase (AMP-forming) | tRNA(Glu) + L-Glutamate + ATP → L-Glutamyl-tRNA(Glu) + Diphosphate + AMP | cytoplasm | 6.1.1.17, 6.1.1.24 | PROKKA_01437 | -